Organism: Rattus norvegicus (Rat)

Member: 4-trimethylaminobutyraldehyde dehydrogenase, gene Aldh9a1, UniProt Q9JLJ3, EC 1.2.1.47, 1.2.1.3, 1.2.1.46, 1.2.1.19
  4-(trimethylamino)butanal + NAD(+) + H2O = 4-(trimethylamino)butanoate + NADH + 2 H(+) [RHEA:17985] PMID:10702312
  an aldehyde + NAD(+) + H2O = a carboxylate + NADH + 2 H(+) [RHEA:16185] PMID:10702312, PMID:1799975
  4-aminobutanal + NAD(+) + H2O = 4-aminobutanoate + NADH + 2 H(+) [RHEA:19105] PMID:10702312, PMID:1799975
  formaldehyde + NAD(+) + H2O = formate + NADH + 2 H(+) [RHEA:16425]
  acetaldehyde + NAD(+) + H2O = acetate + NADH + 2 H(+) [RHEA:25294]
  imidazole-4-acetaldehyde + NAD(+) + H2O = imidazole-4-acetate + NADH + 2 H(+) [RHEA:31059]
  acrolein + NAD(+) + H2O = acrylate + NADH + 2 H(+) [RHEA:69084]
  (5-hydroxyindol-3-yl)acetaldehyde + NAD(+) + H2O = (5-hydroxyindol-3-yl)acetate + NADH + 2 H(+) [RHEA:31215]
  3,4-dihydroxyphenylacetaldehyde + NAD(+) + H2O = 3,4-dihydroxyphenylacetate + NADH + 2 H(+) [RHEA:69080]
  spermine monoaldehyde + NAD(+) + H2O = N-(2-carboxyethyl)spermidine + NADH + 2 H(+) [RHEA:69168]
  propanal + NAD(+) + H2O = propanoate + NADH + 2 H(+) [RHEA:67256] PMID:1799975
  butanal + NAD(+) + H2O = butanoate + NADH + 2 H(+) [RHEA:69088]
  pentanal + NAD(+) + H2O = pentanoate + NADH + 2 H(+) [RHEA:69092]
  hexanal + NAD(+) + H2O = hexanoate + NADH + 2 H(+) [RHEA:67276]
  Location: Cytoplasm, cytosol. Cytoplasm
  Function: Converts gamma-trimethylaminobutyraldehyde into gamma-butyrobetaine with high efficiency (in vitro). Can catalyze the irreversible oxidation of a broad range of aldehydes to the corresponding acids in an NAD-dependent reaction, but with low efficiency. Catalyzes the oxidation of aldehydes arising from biogenic amines and polyamines.
  Evidence for the pathway: curator inference (PMID:10702312)
Member: Gamma-butyrobetaine dioxygenase, gene Bbox1, UniProt Q9QZU7, EC 1.14.11.1
  4-(trimethylamino)butanoate + 2-oxoglutarate + O2 = carnitine + succinate + CO2 [RHEA:24028] PMID:10526231
  Cofactors: L-ascorbate, Fe(2+)
  Location: Cytoplasm
  Function: Catalyzes the formation of L-carnitine from gamma-butyrobetaine.
  Evidence for the pathway: experimental (PMID:10526231)
Member: Trimethyllysine dioxygenase, mitochondrial, gene Tmlhe, UniProt Q91ZW6, EC 1.14.11.8
  N(6),N(6),N(6)-trimethyl-L-lysine + 2-oxoglutarate + O2 = (3S)-3-hydroxy-N(6),N(6),N(6)-trimethyl-L-lysine + succinate + CO2 [RHEA:14181] PMID:11431483
  Cofactors: L-ascorbate, Fe(2+)
  Location: Mitochondrion matrix
  Evidence for the pathway: experimental (PMID:11431483)

Pathway: carnitine biosynthesis (amine and polyamine biosynthesis) in Rattus norvegicus (Rat).
